Organism: Streptococcus pyogenes serotype M3 (strain ATCC BAA-595 / MGAS315)

Member: Probable tRNA sulfurtransferase, gene thiI (SpyM3_0550), UniProt P0DF94, EC 2.8.1.4
  [ThiI sulfur-carrier protein]-S-sulfanyl-L-cysteine + a uridine in tRNA + 2 reduced [2Fe-2S]-[ferredoxin] + ATP + H(+) = [ThiI sulfur-carrier protein]-L-cysteine + a 4-thiouridine in tRNA + 2 oxidized [2Fe-2S]-[ferredoxin] + AMP + diphosphate [RHEA:24176]
  [ThiS sulfur-carrier protein]-C-terminal Gly-Gly-AMP + S-sulfanyl-L-cysteinyl-[cysteine desulfurase] + AH2 = [ThiS sulfur-carrier protein]-C-terminal-Gly-aminoethanethioate + L-cysteinyl-[cysteine desulfurase] + A + AMP + 2 H(+) [RHEA:43340]
  Location: Cytoplasm
  Evidence for the pathway: by sequence model

Pathway: thiamine diphosphate biosynthesis (cofactor biosynthesis) in Streptococcus pyogenes serotype M3 (strain ATCC BAA-595 / MGAS315).
